Ortholog: CRISPR-associated protein Cas2
KEGG ortholog K09951
Symbol: cas2

## Functional classification
- KEGG Orthology (KO) > Brite Hierarchies > Protein families: signaling and cellular processes > Prokaryotic defense system
- Prokaryotic defense system > CRISPR-Cas system > Universal Cas proteins

## Genes in model organisms
- Escherichia coli K-12 MG1655: cas2
- Mycobacterium tuberculosis H37Rv: Rv2816c
- Synechocystis sp. PCC 6803: ssr7017, ssr7072, ssr7093

## Cross-references
- COG: COG3512

## References
- Makarova KS et al. Evolution and classification of the CRISPR-Cas systems. Nat Rev Microbiol 9:467-77 (2011) doi:10.1038/nrmicro2577
- Nunez JK et al. Cas1-Cas2 complex formation mediates spacer acquisition during CRISPR-Cas adaptive immunity. Nat Struct Mol Biol 21:528-34 (2014) doi:10.1038/nsmb.2820
